GACAT3 (Homo sapiens): relations recorded in Comparative Toxicogenomics Database

GACAT3 is affected by bisphenol A [PMID 33670352].